Reaction: allopregnanolone,NADPH---hemoprotein reductase:oxygen oxidoreductase (17alpha-hydroxylating)
KEGG reaction R13213

[Equation]
Allopregnanolone + [Reduced NADPH---hemoprotein reductase] + Oxygen <=> 5alpha-Pregnane-3alpha,17alpha-diol-20-one + [Oxidized NADPH---hemoprotein reductase] + H2O

[Compounds]
H2O (C00001, H2O)
Oxygen (C00007, O2)
[Reduced NADPH---hemoprotein reductase] (C03024)
[Oxidized NADPH---hemoprotein reductase] (C03161)
Allopregnanolone (C13712, C21H34O2)
5alpha-Pregnane-3alpha,17alpha-diol-20-one (C22832, C21H34O3)

[Substrate-product pairs]
Allopregnanolone / 5alpha-Pregnane-3alpha,17alpha-diol-20-one (RC00660)

[Pathways]
Steroid hormone biosynthesis (map00140)
Metabolic pathways (map01100)

[Enzymes]
1.14.99.10 Transferred to (EC 1.14.14.19)

[Orthologs]
steroid 17alpha-monooxygenase / 17alpha-hydroxyprogesterone deacetylase (CYP17A, K00512): human CYP17A1
